iNRG857_1313: Tryptophan metabolism
Organism: Escherichia coli O83:H1 str. NRG 857C
1 reaction and 1 gene.

1. Tryptophan transaminase (TRPTA), EC 2.6.1.27
   2-Oxoglutarate + L-Tryptophan <-> L-Glutamate + Indolepyruvate C11H8NO3  (cytosol)
   Genes: NRG857_20250